Organism: Rhodospirillum rubrum (strain ATCC 11170 / ATH 1.1.1 / DSM 467 / LMG 4362 / NCIMB 8255 / S1)

Sub-pathway: isopentenyl diphosphate from 1-deoxy-D-xylulose 5-phosphate
Step 2 of 6: Bifunctional enzyme IspD/IspF, gene ispDF (Rru_A1674), UniProt Q2RTS1, EC 2.7.7.60, 4.6.1.12
  2-C-methyl-D-erythritol 4-phosphate + CTP + H(+) = 4-CDP-2-C-methyl-D-erythritol + diphosphate [RHEA:13429]
  4-CDP-2-C-methyl-D-erythritol 2-phosphate = 2-C-methyl-D-erythritol 2,4-cyclic diphosphate + CMP [RHEA:23864]
  Cofactors: a divalent metal cation
  Evidence for the pathway: by sequence model
Step 3 of 6: 4-diphosphocytidyl-2-C-methyl-D-erythritol kinase, gene ispE (Rru_A0263), UniProt Q2RXS7, EC 2.7.1.148
  4-CDP-2-C-methyl-D-erythritol + ATP = 4-CDP-2-C-methyl-D-erythritol 2-phosphate + ADP + H(+) [RHEA:18437]
  Evidence for the pathway: by sequence model
Step 4 of 6: Bifunctional enzyme IspD/IspF, gene ispDF (Rru_A1674), UniProt Q2RTS1, EC 2.7.7.60, 4.6.1.12
  2-C-methyl-D-erythritol 4-phosphate + CTP + H(+) = 4-CDP-2-C-methyl-D-erythritol + diphosphate [RHEA:13429]
  4-CDP-2-C-methyl-D-erythritol 2-phosphate = 2-C-methyl-D-erythritol 2,4-cyclic diphosphate + CMP [RHEA:23864]
  Cofactors: a divalent metal cation
  Function: Bifunctional enzyme that catalyzes the formation of 4-diphosphocytidyl-2-C-methyl-D-erythritol from CTP and 2-C-methyl-D-erythritol 4-phosphate (MEP) (IspD), and catalyzes the conversion of 4-diphosphocytidyl-2-C-methyl-D-erythritol 2-phosphate (CDP-ME2P) to 2-C-methyl-D-erythritol 2,4-cyclodiphosphate (ME-CPP) with a corresponding release of cytidine 5-monophosphate (CMP) (IspF).
  Evidence for the pathway: by sequence model
Step 5 of 6: 4-hydroxy-3-methylbut-2-en-1-yl diphosphate synthase (flavodoxin), gene ispG (Rru_A0747), UniProt Q2RWE4, EC 1.17.7.3
  (2E)-4-hydroxy-3-methylbut-2-enyl diphosphate + oxidized [flavodoxin] + H2O + 2 H(+) = 2-C-methyl-D-erythritol 2,4-cyclic diphosphate + reduced [flavodoxin] [RHEA:43604]
  Cofactors: [4Fe-4S] cluster
  Evidence for the pathway: by sequence model

Pathway: isopentenyl diphosphate biosynthesis via DXP pathway (isoprenoid biosynthesis) in Rhodospirillum rubrum (strain ATCC 11170 / ATH 1.1.1 / DSM 467 / LMG 4362 / NCIMB 8255 / S1).
